Relations of Homo sapiens RP2 in Comparative Toxicogenomics Database, through Pathway Commons
Gene-to-gene relations here were derived automatically, often by joining two papers through a shared chemical. They need not mean that one gene acts on the other.

RP2 has its state changed by ABCC1 [PMID 12018890, 23052202, 26598702]; AQP7 [PMID 11972053, 32406909]; AQP9 [PMID 11972053, 15336539, 16968895, 19100828, 19341753, 23563754 and 3 more]; AS3MT [PMID 28537708, 32406909]; CSF3 [PMID 22940758, 26598702]; CTSL [PMID 23968587, 32406909]; GSTO1 [PMID 16930657, 32406909]; PNP [PMID 12928150, 19248796, 32406909]; SLC2A1 [PMID 17064664, 26598702]; SLCO1B1 [PMID 16479312, 32406909].
RP2 is affected by Arsenic Trioxide [PMID 26598702]; Bisphenol B [PMID 34186270]; CGP 52608 [PMID 28238834]; Gold [PMID 25523186]; Lactic Acid [PMID 30851411]; Resveratrol [PMID 23557933]; all-trans-retinoic acid [PMID 33167477]; alpha phellandrene [PMID 25075043]; arsenite(3-) [PMID 32406909]; beauvericin [PMID 32407736]; benzo[a]pyrene [PMID 27901495]; benzo[a]pyrene diol epoxide I [PMID 26238291]; bis(2-ethylhexyl) phthalate [PMID 31163220]; calcitriol [PMID 16002434]; cisplatin [PMID 27594783]; copper(II) oxide [PMID 22077320]; copper(II) sulfate [PMID 19549813]; dicrotophos [PMID 28302478]; enniatin [PMID 32407736]; hydrogen peroxide [PMID 18951874]; ivermectin [PMID 32959892]; methotrexate [PMID 17400583]; nickel atom [PMID 24768652, 25583101]; ozone [PMID 35430440]; perfluorooctanoic acid [PMID 26879310].
RP2 is affected by potassium chromate [PMID 22714537]; trichostatin A [PMID 28542535]; valproic acid [PMID 23179753, 28001369].
RP2 is in a complex with G3BP1; RORA.